MNXR153946: reaction in the MetaNetX namespace

Reaction: 3'-S-hydroxy-pravastatin-CoA (MNXM744433) [side 1] = 3'-S-hydroxy-pravastatin-CoA (MNXM744433) [side 2]
Mass and charge balanced. Transport between compartments.
Compounds:
- 3'-S-hydroxy-pravastatin-CoA (MNXM744433; biggM:3hpvscoa)

The same reaction in each source database:
- BiGG 3HPVSCOAitm: 3'-S-hydroxy-pravastatin-CoA [cytosol] = 3'-S-hydroxy-pravastatin-CoA [mitochondrion]
- BiGG 3HPVSCOAitx: 3'-S-hydroxy-pravastatin-CoA [peroxisome] = 3'-S-hydroxy-pravastatin-CoA [cytosol]
